Pathway figure: Venetoclax-Resistant MV4-11 Leukemic Cells Activate PI3K/AKT Pathway for Metabolic Reprogramming and Redox Adaptation for Survival
Paper: Venetoclax-Resistant MV4-11 Leukemic Cells Activate PI3K/AKT Pathway for Metabolic Reprogramming and Redox Adaptation for Survival. Hind A. Alkhatabi, et al. Antioxidants (Basel). 2022 Mar;11(3):461. PMC8944541, F5
Candidate Homo sapiens genes, from OCR of the figure and alias matching: PDK1, EN1, EN2

Caption: Venetoclax-resistant ABT199-R cells alter the glycolysis pathway. (Left) Quantitative levels of various metabolites involved in glycolysis pathways of MV4-11 cells, ABT199-R cells, and ABT199-R cells treated with PKI-402. (Right) Gene expression (RT-PCR) of various genes involved in glycolysis. * p < 0.05, ** p < 0.01, *** p < 0.001, and **** p < 0.0001.
